lipopolysaccharide, E coli O55-B5 (part 1 of 12)
Mus musculus, Comparative Toxicogenomics Database, MeSH C482199

Lipopolysaccharide, E coli O55-B5 results in increased expression of mRNA:
- Agtrap, Aqp9, Axl, Ccl22, Cdkn1a, Cebpb, Cflar, Chrna2, Cpd, Dll1, Etv3, Fas, Foxp1, Gas1, Hbp1, Ikbke, Irak2, Irak3, Maff, Map3k8, Mdm2, Mir10b, Mir145a, Mir146, Mir155, Mir20a, Mir21a, Mir221, Mir222, Mir451b, Nfe2l2, Nfkb1, Notch1, Notch2, Pdgfrb, Ptprj, Rela, Relb, Rictor, Rsad2, Slc7a11, Socs1, Spi1, Src, Stat1 (PMID 30742662)
- Abr, Ccl4, Ifit3, Lcn2, Lilrb4a, Mt1, Mt2, Ptprg, S100a9, Saa3, Serpina3c, Serpina3n, Slfn4, Tmem252 (PMID 15522845)
- C1qb, Cbln1, Ccl5, Ccl9, Cfb, Ctsk, Cxcl5, Ighm, Ly6i, Marco, Pdgfc, Retnla (PMID 23306164)
- Cd36, Hmox1, Ifng, Nqo1 (PMID 23906629)
- Cxcl2, Il6, Nfkbia, Tnf (PMID 19962977)
- Ahr, Cyp1a1, Tdo2 (PMID 24930766)
- Ccl2, Cish, Socs3 (PMID 19910459)
- Hhex, Ifitm6, Tlr6 (PMID 37671635)
- Casp1, Nlrp3 (PMID 39389441)
- Ccl3, Il1b (PMID 12832678)
- Cxcl10, Il12b (PMID 15187114)
- Icam1, Vcam1 (PMID 21724870)
- Il12a, Il23a (PMID 25680285)
- Nos2, Spp1 (PMID 10868913)
- Nrf1, Tfam (PMID 24041027)
- Casp4 (PMID 25288807)
- Cxcl15 (PMID 22965302)
- Dnmt1 (PMID 24440346)
- Hdac3 (PMID 34780724)
- Ifnb1 (PMID 17630198)
- Il10 (PMID 36502962)
- Il18 (PMID 29885354)
- Il2 (PMID 9328138)
- Isg15 (PMID 36958387)
- Itgam (PMID 28867753)
- Kdm6b (PMID 35526564)
- Myd88 (PMID 37369159)
- Ptgs2 (PMID 19168156)
- Tlr2 (PMID 11991888)
- Tlr4 (PMID 29050341)
- Usp2 (PMID 28134560)

Lipopolysaccharide, E coli O55-B5 results in increased expression of protein:
- Ccl12, Ccl7, Csf2, Cxcl10, Fgf9, Il11, Il12a, Il1a, Il2, Il3, Il4, Il7, Kitl, Osm, Vegfa (PMID 23604539)
- Ccl17, Ccl22, Ccl4, Ccl5, Ccl9, Csf3, Cxcl2 (PMID 23306164)
- Ahr, Ido1, Ido2, Tdo2 (PMID 24930766)
- Ccl3, Cxcl1, Icam1, Il1b (PMID 11991888)
- Bax, Casp3, Tlr4 (PMID 29050341)
- Casp1, Nlrp3, Pycard (PMID 27262946)
- Apcs, Mpo (PMID 19962977)
- Becn1, Cybb (PMID 36502962)
- Casp9, Nox4 (PMID 31005592)
- Cd40, Cd86 (PMID 23624183)
- Dcx, Gfap (PMID 39255863)
- F2rl2, F2rl3 (PMID 12598324)
- Fos, Il12b (PMID 15187114)
- Hif1a, Tfrc (PMID 37734199)
- Hmox1, Hmox2 (PMID 12114211)
- Ifng, Il18 (PMID 18930950)
- Il10, Il13 (PMID 19878665)
- Nfkb2, Relb (PMID 19642688)
- Nppb, Tnni3 (PMID 37671635)
- Aif1 (PMID 35272244)
- Ccl2 (PMID 12832678)
- Dnmt1 (PMID 24440346)
- Hdac3 (PMID 34780724)
- Ifnb1 (PMID 28134560)
- Il6 (PMID 19540903)
- Kdm6b (PMID 35526564)
- Keap1 (PMID 37369159)
- Myd88 (PMID 33706241)
- Nfe2l2 (PMID 23906629)
- Nos2 (PMID 15316927)
- Ptgs2 (PMID 19168156)
- Rela (PMID 35123988)
- Tnf (PMID 16581537)

Lipopolysaccharide, E coli O55-B5 results in decreased expression of mRNA:
- Aicda, Ccnd1, Ccne2, Cnnm3, Cxcr4, Ddit4, E2f2, Fos, Hes2, Il6ra, Il6st, Inpp5d, Lpin1, Mir25, Mir5123, Mr1, Ndrg1, Nfatc2, Pparg, S1pr1, Tgif2, Tspan14, Zfp652 (PMID 30742662)
- Arg1, Mrc1, Socs1, Socs3 (PMID 27738387)
- Adrb1, Nos1, Nos3 (PMID 21543636)
- Cdhr3, Drd2 (PMID 37671635)
- Ercc4, Xpa (PMID 19917589)
- Fabp1, Hspa1b (PMID 23306164)
- Grin1, Grin2a (PMID 21290410)
- Mir23b, Smad3 (PMID 26961602)
- Usp28, Usp7 (PMID 28134560)
- Hmox1 (PMID 24337631)
- Mir410 (PMID 32762101)
- Nqo1 (PMID 33974900)
- Prlr (PMID 27470501)

Lipopolysaccharide, E coli O55-B5 results in decreased expression of protein:
- Ager, Aqp4, Cdh5, Lrp1, Mfsd2a (PMID 33516661)
- Cox4i1, Ndufb8, Uqcrc1 (PMID 24041027)
- Gpx4, Slc40a1, Slc7a11 (PMID 37734199)
- F2r, F2rl1 (PMID 12598324)
- Hmox1, Nfe2l2 (PMID 37369159)
- Kl, Pdlim2 (PMID 29885354)
- Ocln, Tjp1 (PMID 35123988)
- Socs1, Socs3 (PMID 27738387)
- Arg1 (PMID 30620895)
- Bcl2 (PMID 29050341)
- Fth1 (PMID 38454815)
- Mas1 (PMID 29969931)
- Nfkbia (PMID 30849337)
- Pparg (PMID 29338785)
- Smad3 (PMID 26961602)
- Sod2 (PMID 31005592)
- Sox18 (PMID 32762101)
- Sqstm1 (PMID 36502962)
- Xpa (PMID 19917589)

Lipopolysaccharide, E coli O55-B5 results in increased phosphorylation of protein:
- Mapk1, Mapk3, Mapk8 (PMID 19168156)
- Prkca, Prkcq, Prkcz (PMID 24021941)
- Chuk, Eif2ak2 (PMID 28511573)
- Fos, Il1b (PMID 33130971)
- Irf3, Nfkb1 (PMID 21138416)
- Jak2, Stat3 (PMID 24440346)
- Akt1 (PMID 27181634)
- Jun (PMID 15187114)
- Mtor (PMID 37734199)
- Nfkbia (PMID 25651848)
- Rela (PMID 19910459)
- Rps6kb1 (PMID 29859833)
- Stat1 (PMID 17630198)

Lipopolysaccharide, E coli O55-B5 results in increased secretion of protein:
- Ifnb1, Il1b, Il6 (PMID 19910459)
- Ccl2, Cxcl15 (PMID 22965302)
- Ccl3, Cxcl2 (PMID 11420121)
- Cxcl10 (PMID 15187114)
- Hmgb1 (PMID 25517228)
- Il10 (PMID 27738387)
- Il18 (PMID 29885354)
- Il1a (PMID 21724870)
- Ldha (PMID 36627344)
- Mpo (PMID 34477289)
- Tnf (PMID 20590609)

Lipopolysaccharide, E coli O55-B5 results in increased activity of protein:
- Casp3 (PMID 28511573)
- Ikbkb (PMID 21139339)
- Lpo (PMID 37734199)
- Mpo (PMID 27262946)
- Nlrp3 (PMID 36627344)
- Nos2 (PMID 33516661)
- Parp1 (PMID 19962977)
- Rela (PMID 28134560)

Lipopolysaccharide, E coli O55-B5 affects the expression of mRNA:
- Cd14, Il1b, Il6, Ly96, Tlr4, Tnf (PMID 39389441)
- Socs1 (PMID 24440346)
- Usp25 (PMID 28134560)

Lipopolysaccharide, E coli O55-B5 affects the localization of protein:
- Cstb (PMID 25288807)
- Hmgb1 (PMID 25651848)
- Irf3 (PMID 28134560)
- Nfe2l2 (PMID 27181634)
- Nfkb1 (PMID 19642688)
- Pparg (PMID 33130971)
- Rela (PMID 11991888)

Lipopolysaccharide, E coli O55-B5 affects the expression of protein:
- Chuk, Ikbkb (PMID 23906629)
- Il1b (PMID 39389441)
- Socs1 (PMID 24440346)
- Sqstm1 (PMID 33462182)

Lipopolysaccharide, E coli O55-B5 affects the cleavage of protein:
- Casp3, Casp9 (PMID 33462182)
- Gsdmd (PMID 39389441)

Lipopolysaccharide, E coli O55-B5 results in increased degradation of protein:
- Irak1 (PMID 19910459)
- Nfkbia (PMID 17630198)
- Nfkbib (PMID 26790578)

Lipopolysaccharide, E coli O55-B5 results in increased expression of protein modified form:
- Nfkbia, Rela (PMID 29050341)
- Irak4 (PMID 33706241)

Lipopolysaccharide, E coli O55-B5 results in decreased expression of protein alternative form:
- Agt (PMID 29969931)
- Pgr (PMID 23409146)

Lipopolysaccharide, E coli O55-B5 results in increased cleavage of protein:
- Casp3 (PMID 36502962)

Lipopolysaccharide, E coli O55-B5 results in decreased activity of protein:
- Cs (PMID 24041027)

Lipopolysaccharide, E coli O55-B5 results in increased lipidation of protein:
- Map1lc3b (PMID 36502962)

Lipopolysaccharide, E coli O55-B5 results in decreased phosphorylation of protein:
- Mapk8 (PMID 27738387)

Lipopolysaccharide, E coli O55-B5 results in increased expression of:
- Nos2 (PMID 24675228)

Lipopolysaccharide, E coli O55-B5 results in decreased expression of:
- Nos3 (PMID 24675228)

Lipopolysaccharide, E coli O55-B5 results in decreased expression of mRNA alternative form:
- Pde4b (PMID 21748778)

Lipopolysaccharide, E coli O55-B5 results in increased expression of mRNA alternative form:
- Pde4b (PMID 21748778)

Lipopolysaccharide, E coli O55-B5 affects the phosphorylation of protein:
- Rela (PMID 39389441)

Lipopolysaccharide, E coli O55-B5 affects the methylation of promoter:
- Socs1 (PMID 24440346)

Interactions in context:
- lipopolysaccharide, E coli O55-B5 results in decreased expression of and results in decreased activity of ACE2 protein (PMID 29969931)
- bisphenol A diglycidyl ether affects the reaction [[cobaltous chloride co-treated with lipopolysaccharide, E coli O55-B5 co-treated with Phloretin] results in increased expression of ADIPOQ mRNA] (PMID 32408695)
- bisphenol A diglycidyl ether affects the reaction [[lipopolysaccharide, E coli O55-B5 co-treated with Phloretin] affects the expression of ADIPOQ mRNA] (PMID 32408695)
- bisphenol A diglycidyl ether affects the reaction [[lipopolysaccharide, E coli O55-B5 co-treated with Phlorhizin] affects the expression of ADIPOQ mRNA] (PMID 32408695)
- bisphenol A diglycidyl ether inhibits the reaction [Phloretin inhibits the reaction [[cobaltous chloride co-treated with lipopolysaccharide, E coli O55-B5] results in decreased secretion of ADIPOQ protein]] (PMID 32408695)
- [cobaltous chloride co-treated with lipopolysaccharide, E coli O55-B5 co-treated with Phloretin] results in increased expression of ADIPOQ mRNA (PMID 32408695)
- [cobaltous chloride co-treated with lipopolysaccharide, E coli O55-B5] results in decreased secretion of ADIPOQ protein (PMID 32408695)
- [lipopolysaccharide, E coli O55-B5 co-treated with Phloretin] affects the expression of ADIPOQ mRNA (PMID 32408695)
- [lipopolysaccharide, E coli O55-B5 co-treated with Phlorhizin] affects the expression of ADIPOQ mRNA (PMID 32408695)
- Phloretin inhibits the reaction [[cobaltous chloride co-treated with lipopolysaccharide, E coli O55-B5] results in decreased secretion of ADIPOQ protein] (PMID 32408695)
- [trovafloxacin co-treated with lipopolysaccharide, E coli O55-B5] results in increased expression of ADRB2 mRNA (PMID 18930950)
- [Ethanol co-treated with lipopolysaccharide, E coli O55-B5] results in decreased expression of AGER protein (PMID 33516661)
- 2-(1-carboxy-2-(3-(3,5-dichlorobenzyl)-3H-imidazol-4-yl)ethylamino)-4-methylpentanoic acid inhibits the reaction [lipoxin A4 inhibits the reaction [lipopolysaccharide, E coli O55-B5 results in decreased expression of AGT protein alternative form]] (PMID 29969931)
- 7-Ala-angiotensin (1-7) inhibits the reaction [lipoxin A4 inhibits the reaction [lipopolysaccharide, E coli O55-B5 results in decreased expression of AGT protein alternative form]] (PMID 29969931)
- butyloxycarbonyl-phenylalanyl-leucyl-phenylalanyl-leucyl-phenylalanine inhibits the reaction [lipoxin A4 inhibits the reaction [lipopolysaccharide, E coli O55-B5 results in decreased expression of AGT protein alternative form]] (PMID 29969931)
- lipoxin A4 inhibits the reaction [lipopolysaccharide, E coli O55-B5 results in decreased expression of AGT protein alternative form] (PMID 29969931)
- AHR gene mutant form promotes the reaction [lipopolysaccharide, E coli O55-B5 results in increased expression of IL1B protein] (PMID 24930766)
- AHR gene mutant form results in increased susceptibility to lipopolysaccharide, E coli O55-B5 (PMID 24930766)
- [Tetrachlorodibenzodioxin co-treated with lipopolysaccharide, E coli O55-B5] results in increased expression of AHR protein (PMID 29885354)
- TLR4 gene mutant form inhibits the reaction [lipopolysaccharide, E coli O55-B5 results in increased expression of AHR mRNA] (PMID 24930766)
- [lipopolysaccharide, E coli O55-B5 co-treated with Cannabidiol] results in decreased expression of AICDA mRNA (PMID 30742662)
- 6-methoxyflavone inhibits the reaction [lipopolysaccharide, E coli O55-B5 results in increased expression of AIF1 protein] (PMID 35272244)
- [lipopolysaccharide, E coli O55-B5 co-treated with Particulate Matter] results in increased expression of AKAP12 mRNA (PMID 15522845)
- [lipopolysaccharide, E coli O55-B5 co-treated with Vehicle Emissions] results in increased expression of AKAP12 mRNA (PMID 15522845)
- 2-(4-morpholinyl)-8-phenyl-4H-1-benzopyran-4-one affects the reaction [GDF11 protein affects the reaction [[lipopolysaccharide, E coli O55-B5 co-treated with Galactosamine] results in increased phosphorylation of AKT1 protein]] (PMID 37934488)
- GDF11 protein affects the reaction [[lipopolysaccharide, E coli O55-B5 co-treated with Galactosamine] results in increased phosphorylation of AKT1 protein] (PMID 37934488)
- Geraniin inhibits the reaction [lipopolysaccharide, E coli O55-B5 results in increased phosphorylation of AKT1 protein] (PMID 27181634)
- [lipopolysaccharide, E coli O55-B5 co-treated with Galactosamine] results in increased phosphorylation of AKT1 protein (PMID 37934488)
- bisphenol A diglycidyl ether affects the reaction [[cobaltous chloride co-treated with lipopolysaccharide, E coli O55-B5 co-treated with Phloretin] results in increased expression of ANGPTL4 mRNA] (PMID 32408695)
- [cobaltous chloride co-treated with lipopolysaccharide, E coli O55-B5 co-treated with Phloretin] results in increased expression of ANGPTL4 mRNA (PMID 32408695)
- [trovafloxacin co-treated with lipopolysaccharide, E coli O55-B5] results in increased expression of ANGPTL4 mRNA (PMID 18930950)
- 1,7-dimethylxanthine inhibits the reaction [lipopolysaccharide, E coli O55-B5 results in increased expression of APCS protein] (PMID 19962977)
- [trovafloxacin co-treated with lipopolysaccharide, E coli O55-B5] results in increased expression of APEX1 mRNA (PMID 18930950)
- [trovafloxacin co-treated with lipopolysaccharide, E coli O55-B5] results in decreased expression of APOA5 mRNA (PMID 18930950)
- [Ethanol co-treated with lipopolysaccharide, E coli O55-B5] results in decreased expression of AQP4 protein (PMID 33516661)
- [lipopolysaccharide, E coli O55-B5 co-treated with Cannabidiol] results in increased expression of AQP9 mRNA (PMID 30742662)
- [lipopolysaccharide, E coli O55-B5 co-treated with Dronabinol] results in increased expression of AQP9 mRNA (PMID 30742662)
- 1,1-dimethylbutyl-1-deoxy-Delta(9)-THC inhibits the reaction [lipopolysaccharide, E coli O55-B5 results in decreased expression of ARG1 protein] (PMID 30620895)
- 2-chloro-5-nitrobenzanilide affects the reaction [caryophyllene inhibits the reaction [lipopolysaccharide, E coli O55-B5 results in decreased expression of ARG1 protein]] (PMID 30620895)
- caryophyllene inhibits the reaction [lipopolysaccharide, E coli O55-B5 results in decreased expression of ARG1 protein] (PMID 30620895)
- Folic Acid inhibits the reaction [lipopolysaccharide, E coli O55-B5 results in decreased expression of ARG1 mRNA] (PMID 27738387)
- Imipramine affects the reaction [caryophyllene inhibits the reaction [lipopolysaccharide, E coli O55-B5 results in decreased expression of ARG1 protein]] (PMID 30620895)
- iodopravadoline inhibits the reaction [1,1-dimethylbutyl-1-deoxy-Delta(9)-THC inhibits the reaction [lipopolysaccharide, E coli O55-B5 results in decreased expression of ARG1 protein]] (PMID 30620895)
- iodopravadoline inhibits the reaction [caryophyllene inhibits the reaction [lipopolysaccharide, E coli O55-B5 results in decreased expression of ARG1 protein]] (PMID 30620895)
- [trovafloxacin co-treated with lipopolysaccharide, E coli O55-B5] results in increased expression of ARID5B mRNA (PMID 18930950)
- [lipopolysaccharide, E coli O55-B5 co-treated with Benzo(a)pyrene] affects the expression of ARNT mRNA (PMID 28987381)
- ATP7A protein mutant form inhibits the reaction [lipopolysaccharide, E coli O55-B5 results in increased expression of CCL12 protein] (PMID 23604539)
- ATP7A protein mutant form inhibits the reaction [lipopolysaccharide, E coli O55-B5 results in increased expression of CCL2 protein] (PMID 23604539)
- ATP7A protein mutant form inhibits the reaction [lipopolysaccharide, E coli O55-B5 results in increased expression of CCL7 protein] (PMID 23604539)
- ATP7A protein mutant form inhibits the reaction [lipopolysaccharide, E coli O55-B5 results in increased expression of CXCL10 protein] (PMID 23604539)
- ATP7A protein mutant form inhibits the reaction [lipopolysaccharide, E coli O55-B5 results in increased expression of IFNG protein] (PMID 23604539)
- ATP7A protein mutant form inhibits the reaction [lipopolysaccharide, E coli O55-B5 results in increased expression of VEGFA protein] (PMID 23604539)
- ATP7A protein mutant form promotes the reaction [lipopolysaccharide, E coli O55-B5 results in increased expression of CXCL1 protein] (PMID 23604539)
- neocuproine inhibits the reaction [ATP7A protein mutant form promotes the reaction [lipopolysaccharide, E coli O55-B5 results in increased expression of CXCL1 protein]] (PMID 23604539)
- neocuproine promotes the reaction [ATP7A protein mutant form inhibits the reaction [lipopolysaccharide, E coli O55-B5 results in increased expression of CCL2 protein]] (PMID 23604539)
- neocuproine promotes the reaction [ATP7A protein mutant form inhibits the reaction [lipopolysaccharide, E coli O55-B5 results in increased expression of CCL7 protein]] (PMID 23604539)
- neocuproine promotes the reaction [ATP7A protein mutant form inhibits the reaction [lipopolysaccharide, E coli O55-B5 results in increased expression of IFNG protein]] (PMID 23604539)
- neocuproine promotes the reaction [ATP7A protein mutant form inhibits the reaction [lipopolysaccharide, E coli O55-B5 results in increased expression of VEGFA protein]] (PMID 23604539)
- [trovafloxacin co-treated with lipopolysaccharide, E coli O55-B5] results in increased expression of B2M mRNA (PMID 18930950)
- [lipopolysaccharide, E coli O55-B5 co-treated with Cannabidiol] results in increased expression of BACH1 mRNA (PMID 30742662)
- [bisphenol A diglycidyl ether co-treated with Phlorhizin] promotes the reaction [[cobaltous chloride co-treated with lipopolysaccharide, E coli O55-B5] results in increased expression of BAD protein] (PMID 32408695)
- bisphenol A diglycidyl ether inhibits the reaction [Phloretin inhibits the reaction [[cobaltous chloride co-treated with lipopolysaccharide, E coli O55-B5] results in increased expression of BAD protein]] (PMID 32408695)
- bisphenol A diglycidyl ether promotes the reaction [[cobaltous chloride co-treated with lipopolysaccharide, E coli O55-B5] results in increased expression of BAD protein] (PMID 32408695)
- [cobaltous chloride co-treated with lipopolysaccharide, E coli O55-B5] results in increased expression of BAD protein (PMID 32408695)
- Phloretin inhibits the reaction [[cobaltous chloride co-treated with lipopolysaccharide, E coli O55-B5] results in increased expression of BAD protein] (PMID 32408695)
- 2-(4-morpholinyl)-8-phenyl-4H-1-benzopyran-4-one affects the reaction [GDF11 protein affects the reaction [[Galactosamine co-treated with lipopolysaccharide, E coli O55-B5] affects the cleavage of BAX protein]] (PMID 37934488)
- 3-methyladenine affects the reaction [jujuboside A inhibits the reaction [lipopolysaccharide, E coli O55-B5 results in increased expression of BAX protein]] (PMID 36502962)
- [Galactosamine co-treated with lipopolysaccharide, E coli O55-B5] affects the expression of BAX protein (PMID 37934488)
- GDF11 protein affects the reaction [[Galactosamine co-treated with lipopolysaccharide, E coli O55-B5] affects the expression of BAX protein] (PMID 37934488)
- geraniol inhibits the reaction [lipopolysaccharide, E coli O55-B5 results in increased expression of BAX protein] (PMID 29050341)
- jujuboside A inhibits the reaction [lipopolysaccharide, E coli O55-B5 results in increased expression of BAX protein] (PMID 36502962)
- leonurine inhibits the reaction [lipopolysaccharide, E coli O55-B5 results in increased expression of BAX protein] (PMID 31005592)
- TLR4 mRNA promotes the reaction [lipopolysaccharide, E coli O55-B5 results in increased expression of BAX protein] (PMID 29050341)
- 2-(4-morpholinyl)-8-phenyl-4H-1-benzopyran-4-one affects the reaction [GDF11 protein affects the reaction [[Galactosamine co-treated with lipopolysaccharide, E coli O55-B5] affects the cleavage of BCL2 protein]] (PMID 37934488)
- 3-methyladenine inhibits the reaction [jujuboside A inhibits the reaction [lipopolysaccharide, E coli O55-B5 results in decreased expression of BCL2 protein]] (PMID 36502962)
- [Galactosamine co-treated with lipopolysaccharide, E coli O55-B5] affects the expression of BCL2 protein (PMID 37934488)
- GDF11 protein affects the reaction [[Galactosamine co-treated with lipopolysaccharide, E coli O55-B5] affects the expression of BCL2 protein] (PMID 37934488)
- geraniol inhibits the reaction [lipopolysaccharide, E coli O55-B5 results in decreased expression of BCL2 protein] (PMID 29050341)
- jujuboside A inhibits the reaction [lipopolysaccharide, E coli O55-B5 results in decreased expression of BCL2 protein] (PMID 36502962)
- [bisphenol A diglycidyl ether co-treated with Phlorhizin] promotes the reaction [[cobaltous chloride co-treated with lipopolysaccharide, E coli O55-B5] results in decreased expression of BCL2L1 protein] (PMID 32408695)
- bisphenol A diglycidyl ether inhibits the reaction [Phloretin inhibits the reaction [[cobaltous chloride co-treated with lipopolysaccharide, E coli O55-B5] results in decreased expression of BCL2L1 protein]] (PMID 32408695)
- bisphenol A diglycidyl ether promotes the reaction [[cobaltous chloride co-treated with lipopolysaccharide, E coli O55-B5] results in decreased expression of BCL2L1 protein] (PMID 32408695)
- [cobaltous chloride co-treated with lipopolysaccharide, E coli O55-B5] results in decreased expression of BCL2L1 protein (PMID 32408695)
- Phloretin inhibits the reaction [[cobaltous chloride co-treated with lipopolysaccharide, E coli O55-B5] results in decreased expression of BCL2L1 protein] (PMID 32408695)
- [cobaltous chloride co-treated with lipopolysaccharide, E coli O55-B5] results in increased expression of BCL2L11 protein (PMID 32408695)
- Phloretin inhibits the reaction [[cobaltous chloride co-treated with lipopolysaccharide, E coli O55-B5] results in increased expression of BCL2L11 protein] (PMID 32408695)
- 3-methyladenine inhibits the reaction [jujuboside A promotes the reaction [lipopolysaccharide, E coli O55-B5 results in increased expression of BECN1 protein]] (PMID 36502962)
- jujuboside A promotes the reaction [lipopolysaccharide, E coli O55-B5 results in increased expression of BECN1 protein] (PMID 36502962)
- lipopolysaccharide, E coli O55-B5 inhibits the reaction [BMP2 protein results in increased expression of BGLAP protein] (PMID 26961602)
- MIR23B mRNA inhibits the reaction [lipopolysaccharide, E coli O55-B5 inhibits the reaction [BMP2 protein results in increased expression of BGLAP protein]] (PMID 26961602)
- [trovafloxacin co-treated with lipopolysaccharide, E coli O55-B5] results in increased expression of BHLHE40 mRNA (PMID 18930950)
- [trovafloxacin co-treated with lipopolysaccharide, E coli O55-B5] results in increased expression of BIRC3 mRNA (PMID 18930950)
- lipopolysaccharide, E coli O55-B5 inhibits the reaction [BMP2 protein results in increased expression of RUNX2 protein] (PMID 26961602)
- lipopolysaccharide, E coli O55-B5 inhibits the reaction [BMP2 protein results in increased expression of SPP1 protein] (PMID 26961602)
- MIR23B mRNA inhibits the reaction [lipopolysaccharide, E coli O55-B5 inhibits the reaction [BMP2 protein results in increased expression of RUNX2 protein]] (PMID 26961602)
- MIR23B mRNA inhibits the reaction [lipopolysaccharide, E coli O55-B5 inhibits the reaction [BMP2 protein results in increased expression of SPP1 protein]] (PMID 26961602)
- [trovafloxacin co-treated with lipopolysaccharide, E coli O55-B5] results in decreased expression of CAPRIN1 mRNA (PMID 18930950)
- [trovafloxacin co-treated with lipopolysaccharide, E coli O55-B5] results in decreased expression of CASD1 mRNA (PMID 18930950)
- 3-(5-(4-(cyclopentyloxy)-2-hydroxybenzoyl)-2-((3-hydroxy-1,2-benzisoxazol-6-yl)methoxy)phenyl)propionic acid inhibits the reaction [lipopolysaccharide, E coli O55-B5 results in increased expression of CASP1 mRNA] (PMID 39389441)
- 4-hydroxybenzoic acid inhibits the reaction [lipopolysaccharide, E coli O55-B5 results in increased expression of CASP1 mRNA] (PMID 39389441)
- 4-hydroxybenzoic acid promotes the reaction [3-(5-(4-(cyclopentyloxy)-2-hydroxybenzoyl)-2-((3-hydroxy-1,2-benzisoxazol-6-yl)methoxy)phenyl)propionic acid inhibits the reaction [lipopolysaccharide, E coli O55-B5 results in increased expression of CASP1 mRNA]] (PMID 39389441)
- [Adenosine Triphosphate co-treated with lipopolysaccharide, E coli O55-B5] results in increased cleavage of CASP1 protein (PMID 36627344)
- Adenosine Triphosphate promotes the reaction [[CSTB gene mutant form results in increased susceptibility to lipopolysaccharide, E coli O55-B5] which results in increased cleavage of CASP1 protein] (PMID 25288807)
- [CSTB gene mutant form results in increased susceptibility to lipopolysaccharide, E coli O55-B5] which results in increased cleavage of CASP1 protein (PMID 25288807)
- dapansutrile inhibits the reaction [[lipopolysaccharide, E coli O55-B5 co-treated with Adenosine Triphosphate] results in increased secretion of CASP1 protein modified form] (PMID 29378952)
- dapansutrile inhibits the reaction [[lipopolysaccharide, E coli O55-B5 co-treated with Nigericin] promotes the reaction [CASP1 protein binds to NLRP3 protein]] (PMID 29378952)
- genipin inhibits the reaction [lipopolysaccharide, E coli O55-B5 results in increased expression of CASP1 protein] (PMID 27262946)
- [lipopolysaccharide, E coli O55-B5 co-treated with Adenosine Triphosphate] results in increased expression of CASP1 mRNA (PMID 29378952)
- [lipopolysaccharide, E coli O55-B5 co-treated with Adenosine Triphosphate] results in increased secretion of CASP1 protein modified form (PMID 29378952)
- [lipopolysaccharide, E coli O55-B5 co-treated with Nigericin] binds to [CASP1 protein binds to NLRP3 protein] (PMID 29378952)
- [Niclosamide co-treated with Adenosine Triphosphate co-treated with lipopolysaccharide, E coli O55-B5] results in decreased expression of CASP1 protein (PMID 33524445)
- tabersonine inhibits the reaction [[Adenosine Triphosphate co-treated with lipopolysaccharide, E coli O55-B5] results in increased cleavage of CASP1 protein] (PMID 36627344)
- 2-(4-morpholinyl)-8-phenyl-4H-1-benzopyran-4-one affects the reaction [GDF11 protein affects the reaction [[Galactosamine co-treated with lipopolysaccharide, E coli O55-B5] affects the cleavage of CASP3 protein]] (PMID 37934488)
- 3-Hydroxybutyric Acid promotes the reaction [[lipopolysaccharide, E coli O55-B5 co-treated with Galactosamine] results in increased expression of CASP3 protein] (PMID 31332890)
- 3-methyladenine inhibits the reaction [jujuboside A inhibits the reaction [lipopolysaccharide, E coli O55-B5 results in increased cleavage of CASP3 protein]] (PMID 36502962)
- Arsenic Trioxide affects the reaction [lipopolysaccharide, E coli O55-B5 affects the cleavage of CASP3 protein] (PMID 33462182)
- beraprost inhibits the reaction [[Galactosamine co-treated with lipopolysaccharide, E coli O55-B5] results in increased cleavage of CASP3 protein] (PMID 28887131)
- [Galactosamine co-treated with lipopolysaccharide, E coli O55-B5] affects the cleavage of CASP3 protein (PMID 37934488)
- [Galactosamine co-treated with lipopolysaccharide, E coli O55-B5] results in increased cleavage of CASP3 protein (PMID 28887131)
- GDF11 protein affects the reaction [[Galactosamine co-treated with lipopolysaccharide, E coli O55-B5] affects the cleavage of CASP3 protein] (PMID 37934488)
- geraniol inhibits the reaction [lipopolysaccharide, E coli O55-B5 results in increased expression of CASP3 protein] (PMID 29050341)
- GW 506033X inhibits the reaction [lipopolysaccharide, E coli O55-B5 results in increased activity of CASP3 protein] (PMID 28511573)
- jujuboside A inhibits the reaction [lipopolysaccharide, E coli O55-B5 results in increased cleavage of CASP3 protein] (PMID 36502962)
- leonurine inhibits the reaction [lipopolysaccharide, E coli O55-B5 results in increased expression of CASP3 protein] (PMID 31005592)
- [lipopolysaccharide, E coli O55-B5 co-treated with Galactosamine] results in increased activity of CASP3 protein (PMID 24830863, 31332890)
- ONO 1301 inhibits the reaction [[Galactosamine co-treated with lipopolysaccharide, E coli O55-B5] results in increased cleavage of CASP3 protein] (PMID 28887131)
- Rotenone inhibits the reaction [[lipopolysaccharide, E coli O55-B5 co-treated with Galactosamine] results in increased activity of CASP3 protein] (PMID 24830863)
- TLR4 mRNA promotes the reaction [lipopolysaccharide, E coli O55-B5 results in increased expression of CASP3 protein] (PMID 29050341)
- Adenosine Triphosphate promotes the reaction [[CSTB gene mutant form results in increased susceptibility to lipopolysaccharide, E coli O55-B5] which results in increased cleavage of CASP4 protein] (PMID 25288807)
- [CSTB gene mutant form results in increased susceptibility to lipopolysaccharide, E coli O55-B5] which results in increased cleavage of CASP4 protein (PMID 25288807)
- [CSTB gene mutant form results in increased susceptibility to lipopolysaccharide, E coli O55-B5] which results in increased expression of CASP4 mRNA (PMID 25288807)
